ATG16L1: innate immunity interactions
Curated in InnateDB. Organism: Homo sapiens.

APP interacts with ATG16L1 (physical association). protein array, PMID 21832049
ATG16L1 interacts with NOD1 (physical association). anti tag coimmunoprecipitation, epithelial cell, embryonic kidney cell line, PMID 19898471; affinity chromatography technology, PMID 23300079
ATG16L1 interacts with NOD2 (physical association; NOD2 dna). anti tag coimmunoprecipitation, epithelial cell, embryonic kidney cell line, PMID 19898471; pull down, PMID 23376921; affinity chromatography technology, PMID 23376921
ATG16L1 interacts with WDFY3 (physical association). anti tag coimmunoprecipitation, epithelial cell, cervical cancer cell line, PMID 20417604; affinity chromatography technology, PMID 20417604
ATG5 interacts with ATG16L1 (physical association). affinity chromatography technology, PMID 20562859; anti tag coimmunoprecipitation, epithelial cell, embryonic kidney cell line, PMID 21575909; affinity chromatography technology, PMID 22342342; affinity chromatography technology, PMID 20639872; affinity chromatography technology, PMID 23262492
CLTC interacts with ATG16L1 (physical association). anti bait coimmunoprecipitation, epithelial cell, cervical cancer cell line, PMID 20639872; anti tag coimmunoprecipitation, epithelial cell, cervical cancer cell line, PMID 20639872; affinity chromatography technology, PMID 20639872
Complex of 3 interactors (physical association). anti tag coimmunoprecipitation, epithelial cell, cervical cancer cell line, PMID 20639872
Complex of 4 interactors (physical association). anti tag coimmunoprecipitation, epithelial cell, embryonic kidney cell line, PMID 21575909
IKBKG interacts with ATG16L1 (physical association). anti tag coimmunoprecipitation, embryonic kidney cell line, PMID 14743216; affinity chromatography technology, PMID 14743216; tandem affinity purification, PMID 14743216
MAVS interacts with ATG16L1 (physical association). anti tag coimmunoprecipitation, epithelial cell, embryonic kidney cell line, PMID 22749352
TUFM interacts with ATG16L1 (physical association). anti tag coimmunoprecipitation, epithelial cell, embryonic kidney cell line, PMID 22749352